Ccl8 (MGI:MGI:101878)
GO-CAM causal activity model. Organism: Mus musculus.

Annotated activities:
- Ccl8 acts causally upstream of or within positive regulation of myoblast differentiation [PMID 23844157]
- Ccl8 acts causally upstream of or within positive regulation of myoblast fusion [PMID 23844157]
Other statements:
- Ccl8 (located in extracellular region) [PMID 23460747]